MNXR158056: 3-hydroxacyl-CoA dehydrogenase (20:0)

Reaction: 3-hydroxyeicosanoyl-CoA (MNXM1091786) + NAD(+) (MNXM8) = 3-oxo-eicosanoyl-CoA (MNXM1091877) + NADH (MNXM10)
Not balanced or not checked.
Compounds:
- 3-hydroxyeicosanoyl-CoA (MNXM1091786; biggM:3heicoscoa)
- NAD(+) (MNXM8; chebi:57540), C21H26N7O14P2, charge -1, SMILES NC(=O)C1=CC=C[N+]([C@@H]2O[C@H](COP(=O)([O-])OP(=O)([O-])OC[C@H]3O[C@@H](N4C=NC5=C4N=CN=C5N)[C@H](O)[C@@H]3O)[C@@H](O)[C@H]2O)=C1
- 3-oxo-eicosanoyl-CoA (MNXM1091877; biggM:3oeicoscoa)
- NADH (MNXM10; chebi:57945), C21H27N7O14P2, charge -2, SMILES NC(=O)C1=CN([C@@H]2O[C@H](COP(=O)([O-])OP(=O)([O-])OC[C@H]3O[C@@H](N4C=NC5=C4N=CN=C5N)[C@H](O)[C@@H]3O)[C@@H](O)[C@H]2O)C=CC1

The same reaction in each source database:
- BiGG HADH200_x (3-hydroxacyl-CoA dehydrogenase (20:0)): H+ + Nicotinamide adenine dinucleotide - reduced + 3-oxo-eicosanoyl-CoA = Nicotinamide adenine dinucleotide + 3-hydroxyeicosanoyl-CoA
